hsa-miR-431-5p
Organism: Homo sapiens
Identifier: MIMAT0001625

Regulation collected from pathway and interaction resources:
1. GATA1 (Erythroid transcription factor) induces transcription of hsa-miR-431-5p [TransmiR; PMID 23420868]